Schematic depiction of synthesis of ferulic acid and other aromatic compounds via shikimate pathway {PAL: phenylalanine ammonia lyase; TAL: tyrosine ammonia lyase; SAM: S-adenosyl methionine (acts as a methyl donor)}
Potential applications of ferulic acid from natural sources. Naresh Kumar, et al. Biotechnol Rep (Amst). 2014 Dec;4:86-93. PMC5466124, F2
